Transcription-coupled nucleotide-excision repair by ERRC6, ERCC8, ELOF1 and UVSSA (Human).
Organism: Homo sapiens
Type: Gene Ontology causal activity model
Gene products: ELOF1, ERCC6, ERCC8, POLR2A, RBX1, UVSSA

Activities in causal order:
1. chromatin-protein adaptor activity, enabled by ERCC6 [PMID 32355176]
   input: ERCC8 [PMID 32355176]
   occurs in: site of DNA damage [PMID 32355176]
   part of: protein localization to chromatin (part of transcription-coupled nucleotide-excision repair) [PMID 32355176]
   directly positively regulates (+) step 2 (ERCC8 ubiquitin-like ligase-substrate adaptor activity) [PMID 32355176]
2. ubiquitin-like ligase-substrate adaptor activity, enabled by ERCC8 [PMID 34526721]
   input: POLR2A [PMID 34526721]
   occurs in: site of DNA damage [PMID 32355176]
   part of: protein ubiquitination (part of transcription-coupled nucleotide-excision repair) [PMID 34526721]
   directly positively regulates (+) step 3 (RBX1 ubiquitin protein ligase activity) [PMID 34526721]
3. ubiquitin protein ligase activity, enabled by RBX1 [PMID 34526721]
   input: POLR2A [PMID 34526721]
   occurs in: site of DNA damage [PMID 34526721]
   part of: protein ubiquitination (part of transcription-coupled nucleotide-excision repair) [PMID 34526721]
   directly positively regulates (+) step 4 (ELOF1 protein-macromolecule adaptor activity) [PMID 34526721]
4. protein-macromolecule adaptor activity, enabled by ELOF1 [PMID 38316879]
   input: UVSSA [PMID 38316879]; RNA polymerase II, core complex [PMID 38316879]
   part of: transcription-coupled nucleotide-excision repair [PMID 38316879]
   directly positively regulates (+) step 5 (UVSSA RNA polymerase inhibitor activity) [PMID 38316879]
5. RNA polymerase inhibitor activity, enabled by UVSSA [PMID 38316879]
   occurs in: site of DNA damage [PMID 38316879]
   part of: transcription-coupled nucleotide-excision repair [PMID 38316879]